AGK, acylglycerol kinase (Homo sapiens)
=======================================

Lipid-related gene in the LIPID MAPS Proteome Database (LMP002516). Gene ID 55750. UniProt Q53H12.

Synonyms: CATC5; CTRCT38; MTDPS10; MULK
Map Location: 7q34
Summary: The protein encoded by this gene is a mitochondrial membrane protein involved in lipid and glycerolipid metabolism. The encoded protein is a lipid kinase that catalyzes the formation of phosphatidic and lysophosphatidic acids. Defects in this gene have been associated with mitochondrial DNA depletion syndrome 10. [provided by RefSeq, Feb 2012]
KEGG pathways: Glycerolipid metabolism; Metabolic pathways
GO function: ceramide kinase activity (IEA); diacylglycerol kinase activity (IEA); NAD+ kinase activity (IEA)
GO process: ceramide biosynthetic process (IEA); protein kinase C-activating G-protein coupled receptor signaling pathway (IEA)
GO component: intracellular membrane-bounded organelle (IDA); membrane (IEA); mitochondrion (IDA)
Domains: ATP-NAD kinase-like domain; Diacylglycerol kinase, catalytic domain